# rno-miR-122-5p

Organism: Rattus norvegicus
Source: miRTarBase
Content: experimentally tested microRNA to target interactions; genes are those of the organism named

Repressed targets with strong evidence (2):
- Fasn (fatty acid synthase): qRT-PCR, Western blot; PMID 28375178
- Pld1 (phospholipase D1): Luciferase reporter assay, Microarray, Immunofluorescence, qRT-PCR, Flow cytometry; PMID 32697411
